# Prademagene zamikeracel (INN)
KEGG drug D13121
Also called: Zevaskyn (TN)

Properties:
Type: Cellular therapy product

Efficacy:
Wound healing, Functionnal collagene synthesis promoter

Diseases:
Wounds with recessive dystrophic epidermolysis bullosa

Targets:
COL7A1

Pathways of the targets:
Protein digestion and absorption (hsa04974)

Classification:
Target-based classification of drugs > Not elsewhere classified > Organismal systems > Digestive system > COL7A1
New drug approvals in the USA [br08319.html] > Cellular and gene therapy products
New drug approvals in the USA, Europe and Japan [br08328.html] > Approval dates by FDA, EMA and PMDA

Comment:
Genetically modified cell, human culture expanded genetically modified autologous keratinocytes for cell-based gene therapy
Product: D13121<US>

Cross-references:
PubChem: 513131725
